Candidate Homo sapiens genes, from OCR of the figure and alias matching: TF, NLRP3, IL1B, VDR, GPX4, SIRT3

Caption: Vitamin D can reduce oxidative stress and inflammatory responsesIn obesity, an excess supply of electron transport chain (ETC) molecules leads to an increase in the NADH/NAD+ ratio, resulting in mitochondrial dysfunction, impaired SIRT-3 activity, and increased generation of reactive oxygen species (ROS). Vitamin D can negatively regulate the ETC, improve mitochondrial function, and increase SIRT3 activity. Ferroptosis can also result in the production of many types of ROS, and vitamin D can inhibit ferroptosis through multiple signaling pathways. Furthermore, vitamin D can inhibit the activity of the NLRP3 inflammasome, thereby decreasing the production of inflammatory factors such as IL-1β and IL-18. Therefore, vitamin D can ameliorate insulin resistance by reducing oxidative stress and inflammatory responses
Paper: Beyond bones, vitamin D as a sunshine hormone in type 2 diabetes mellitus and its complications. XiangFen Chen, et al. iScience. 2026 Mar 20;29(3). PMC12997307, F4
Pathway figure: Beyond bones, vitamin D as a sunshine hormone in type 2 diabetes mellitus and its complications
